Curated chemical-gene interactions, Comparative Toxicogenomics Database
Organism: organism not stated

The compound results in decreased activity of protein:
- PLG (PMID 22507835)

Compound: Tranexamic Acid (MeSH D014148)
